Pathway figure: Context-dependent modulation of TGFB pathway by LRG1
Paper: LRG1 as a novel therapeutic target in eye disease. Giulia De Rossi, et al. Eye (Lond). 2022 Feb;36(2):328-340. PMC8807626, F3
Candidate Homo sapiens genes, from OCR of the figure and alias matching: SMAD2, SMAD3, LRG1, SMAD5, SMAD1, SMAD4

Caption: LRG1 can direct TGFβ signalling towards a specific pathway depending on the cell type and the context. During pathological angiogenesis/vascular dysfunction (left), LRG1 binds to Endoglin and switches the EC phenotype towards a pro-angiogenic state in an ALK1/SMAD-1,-5,-8-dependent fashion []. During fibrosis (right), LRG1 was shown to promote differentiation of fibroblasts into matrix-producing myofibroblasts by favouring the ALK5/SMAD-2,-3 pathway in an Endoglin-independent way []. Created with BioRender.com.
